# RbsR regulon

Organism: Bacillus subtilis subsp. subtilis str. 168
Source: RegPrecise 3
Regulator type: Transcription factor
Regulation mode: repressor
Size: 6 genes in 1 operons
Method: comparative genomics reconstruction; positions are relative to the first gene's start codon

Regulated operons:
- rbsR-rbsK-rbsD-rbsA-rbsC-rbsB. Site: CTATGTAAACGGTTACATAA at -36 (score 6.3). Genes: rbsR (BSU35910): Transcriptional repressor of ribose utilization, LacI family; rbsK (BSU35920): Ribokinase (EC 2.7.1.15); rbsD (BSU35930): D-ribose pyranase (D-ribose mutarotase) (EC 5.5.1.n1); rbsA (BSU35940): Ribose ABC transport system, ATP-binding protein RbsA (TC 3.A.1.2.1); rbsC (BSU35950): Ribose ABC transport system, permease protein RbsC (TC 3.A.1.2.1); rbsB (BSU35960): Ribose ABC transport system, periplasmic ribose-binding protein RbsB (TC 3.A.1.2.1).

Biological process: Ribose utilization
Effector: Ribose
Regulator family: LacI
Regulator locus tag: BSU35910
Regulog: RbsR - Bacillales
